Regulon: GalR2 regulon
Organism: Bifidobacterium angulatum DSM 20098
Source: RegPrecise 3
Regulator type: Transcription factor
Size: 4 genes in 2 operons
Method: comparative genomics reconstruction; positions are relative to the first gene's start codon
Biological process: Galactose utilization
Effector: Galactose
Regulator family: LacI
Regulator locus tag: BIFANG_00288
Regulog: GalR2 - Bifidobacteriaceae

Regulated operons:
Operon galR2
  Sites: AATATTTTAGTAAATAATC at -264 (score 5.6); GTATGTTTACTAAAATTCT at -76 (score 5.2)
  galR2 (BIFANG_00288): Galactose utilization transcriptional regulator, LacI family
Operon galK-galT-galE
  Sites: AGAATTTTAGTAAACATAC at -364 (score 5.1); GATTATTTACTAAAATATT at -176 (score 5.4); AAATATTTTGTAAAGAAAT at -164 (score 4.5)
  galK (BIFANG_00289): Galactokinase (EC 2.7.1.6)
  galT (BIFANG_00290): Galactose-1-phosphate uridylyltransferase (EC 2.7.7.10)
  galE (BIFANG_00291): UDP-glucose 4-epimerase (EC 5.1.3.2)
